NADP
Sus scrofa, Comparative Toxicogenomics Database, MeSH D009249

NADP binds to protein:
- CBR1 (PMID 15145449)

Interactions in context:
- NADP inhibits the reaction [4-hydroxymercuribenzoate results in decreased activity of CBR1 protein] (PMID 15145449)

Effects on cell and tissue processes:
- [deoxynivalenol affects regulation of cellular metabolic process] which results in increased abundance of NADP, in Intestinal Mucosa, Cell Line (PMID 35307453)
